A drug

Properties:
- Formula: C12H14Cl3O4P
- Exact mass: 357.9695
- Mol weight: 359.5699

Efficacy:
- Insecticide, Acetylcholinesterase inhibitor

Targets:
- acetylcholinesterase (AChE)

Pathways of the targets:
- Cholinergic synapse (ko04725)

Name of this drug: Clofenvinfos (INN)
KEGG drug D07722
Also called: Clorfenvinfos; Chlorfenvinphos; Supona (TN)

Comment:
- Organophosphorous compound
- Same as: C18654

Cross-references:
- CAS: 470-90-6
- PubChem: 51092018
- ChEBI: 38598
- LigandBox: D07722
- NIKKAJI: J3.282D
